microRNA: gga-miR-128-2-5p
Species: Sus scrofa
Database: miRTarBase
Content: experimentally tested microRNA to target interactions; genes are those of the organism named

Repressed targets with strong evidence (1):
- OBSL1 (obscurin like cytoskeletal adaptor 1): Luciferase reporter assay, RNA-seq, qRT-PCR; PMID 32508763
